Increased, Neuronal synaptic inhibition leads to Inhibition, Feeding
Key event relationship 3090, AOP-Wiki
Upstream event: Increased, Neuronal synaptic inhibition
Downstream event: Inhibition, Feeding

Part of:
- Neuron defect induced early behavioral change (AOP 471)